# Unc5a
Organism: Mus musculus
Protein name: Netrin receptor UNC5A

Receptors in cell-cell communication lists:
1. Adgrl3 (Adhesion G protein-coupled receptor L3): listed by CellChatDB v2; ADGRL signalling; cell-cell contact; PMID 25728924, 34022279, 27091502, 35907405
2. Flrt1 (Leucine-rich repeat transmembrane protein FLRT1): listed by ConnectomeDB2025; PMID 26633812
3. Flrt2 (Leucine-rich repeat transmembrane protein FLRT2): listed by ConnectomeDB2025; PMID 26633812
4. Flrt3 (Leucine-rich repeat transmembrane protein FLRT3): listed by ConnectomeDB2025; PMID 26633812